CsoR - Nocardiaceae
Nocardiaceae, RegPrecise 3

Biological process: Copper resistance
Effector: Copper ion, (Cu+)
Regulator family: CsoR
Regulator type: Transcription factor
Regulation mode: repressor
Genomes: Rhodococcus sp. RHA1 (5 genes); Rhodococcus erythropolis PR4 (5 genes); Nocardia farcinica IFM 10152 (3 genes); Rhodococcus opacus B4 (4 genes)
Most common sites: ATACGGTAGGGGGGTAT, GTACCCTAGGGGGGTAT, ATACCCCCTGGGGGTAC, ATACCCTAGGGGGGTAT, ATACCCCGGGCGGGCAT

Regulated gene orthologs, most conserved first:
- copA (Copper-translocating P-type ATPase (EC 3.6.3.4)): 4 of 4 genomes (RHA1_ro03537, RER_43590, nfa1600, ROP_pROB01-02380)
- csoR (Copper resistance transcriptional regulator CsoR, CsoR family): 4 of 4 genomes (RHA1_ro03538, RER_05710, nfa8420, ROP_pROB01-02370)
- copZ (Putative copper chaperone CopZ): 3 of 4 genomes (RHA1_ro03535, RER_43570, ROP_pROB01-02400)
- copB (Copper-translocating P-type ATPase (EC 3.6.3.4)): 1 of 4 genomes (RHA1_ro03539)
- RER_05700 (Hypothetical protein): 1 of 4 genomes (RER_05700)
